MNXR100940: KO-KDO hexa-acyl lipid A synthesis from KDO2 hexa-acyl lipid A

Reaction: 2-oxoglutarate + KDO2-(lauroyl)-(hexadecenoic)-lipid4 + O2 = CO2 + KO-KDO-laur-hde-lipid4 + succinate
Not balanced or not checked.

The same reaction in each source database:
- BiGG KOKDO_LIPAhexa (KO-KDO hexa-acyl lipid A synthesis from KDO2 hexa-acyl lipid A): CO2 CO2 + Succinate + KO-KDO-laur-hde-lipid4[c] = 2-Oxoglutarate + O2 O2 + KDO2-(lauroyl)-(hexadecenoic)-lipid4
